Organism: Proteus mirabilis HI4320
Source: RegPrecise 3
Regulator type: Transcription factor
Regulation mode: repressor
Size: 4 genes in 2 operons
Method: comparative genomics reconstruction; positions are relative to the first gene's start codon

Regulated operons:
- gntK-gntU. Sites: TAATGTTACCCGTAACAGTT at -67 (score 6.4); AACAGTTACGGGTAACATTA at -54 (score 5.3). Genes: gntK (PMI2673): Thermoresistant gluconokinase (EC 2.7.1.12); gntU (PMI2672): Low-affinity gluconate transporter.
- edd-eda. Sites: GCTTGTTACCCGTAACAATG at -111 (score 5.1); CAATGTTACCGGTAACAAGT at -96 (score 6.4). Genes: edd (PMI2760): 6-phosphogluconate dehydratase (EC 4.2.1.12); eda (PMI2761): 2-keto-3-deoxygluconate 6-phosphate aldolase (EC 4.1.2.14).

Regulon: GntR regulon
Biological process: Gluconate utilization
Effector: Gluconate
Regulator family: LacI
Regulator locus tag: PMI2674
Regulog: GntR - Enterobacteriales
